EC 1.14.13.n7: 4-nitrophenol 2-hydroxylase

Reaction catalysed:
- 4-nitrophenol + NADPH + O2 + H(+) = 4-nitrocatechol + NADP(+) + H2O
Other names: CYP2E1
Class: Oxidoreductases (EC 1.-.-.-) > Acting on paired donors, with incorporation or reduction of molecular oxygen. The oxygen incorporated need not be derived from O2 (EC 1.14.-.-) > With NADH or NADPH as one donor, and incorporation of one atom of oxygen (EC 1.14.13.-)
Rhea reactions: 4-nitrophenol + NADPH + O2 + H(+) = 4-nitrocatechol + NADP(+) + H2O (RHEA:26205)
Cofactors recorded on its proteins: heme (10)
Pathways recorded on its proteins:
- Lipid metabolism; fatty acid metabolism (10)

Swiss-Prot proteins (10 in 10 organisms):
- Bos taurus (Bovine): CYP2E1 (O18963)
- Canis lupus familiaris (Dog) (Canis familiaris): CYP2E1 (Q9MZY0)
- Homo sapiens (Human): CYP2E1 (P05181)
- Macaca fascicularis (Crab-eating macaque) (Cynomolgus monkey): CYP2E1 (P33266)
- Macaca mulatta (Rhesus macaque): CYP2E1 (Q6GUQ4)
- Mesocricetus auratus (Golden hamster): CYP2E1 (P51581)
- Mus musculus (Mouse): Cyp2e1 (Q05421)
- Oryctolagus cuniculus (Rabbit): CYP2E1 (P08682)
- Rattus norvegicus (Rat): Cyp2e1 (P05182)
- Sus scrofa (Pig): CYP2E1 (P79383)
